Regulon: CGSSp9BS68_11782 regulon
Species: Streptococcus pneumoniae SP9-BS68
Database: Abasy Atlas

Targets (23):
- CGSSp9BS68_11500, Competence protein
- CGSSp9BS68_09891, single-strand DNA-binding protein
- CGSSp9BS68_09771, MATE efflux family protein DinF
- CGSSp9BS68_03013, ribose-phosphate pyrophosphokinase
- CGSSp9BS68_07537, hypothetical protein
- CGSSp9BS68_04500, hypothetical protein
- CGSSp9BS68_09781, autolysin/N-acetylmuramoyl-L-alanine amidase
- CGSSp9BS68_04505, peptidoglycan GlcNAc deacetylase
- CGSSp9BS68_02998, ribose-phosphate pyrophosphokinase
- CGSSp9BS68_02913, predicted repair protein
- CGSSp9BS68_02508, D-alanine-D-alanine ligase
- CGSSp9BS68_09761, competence damage-inducible protein A
- CGSSp9BS68_07542, competence protein CelB
- CGSSp9BS68_07547, competence protein CelA
- CGSSp9BS68_09766, recA protein
- CGSSp9BS68_07527, hypothetical protein
- CGSSp9BS68_11495, competence protein CglA
- ppnK, inorganic polyphosphate/ATP-NAD kinase
- CGSSp9BS68_04510, oxidoreductase, aldo/keto reductase family protein
- CGSSp9BS68_03003, aminotransferase, class V
- CGSSp9BS68_02908, DNA repair protein RadA
- CGSSp9BS68_03008, hypothetical protein
- CGSSp9BS68_02923, deoxyuridine 5'-triphosphate nucleotidohydrolase
